Candidate Homo sapiens genes, from OCR of the figure and alias matching: SFRP2, EGFR, PLCG1, PLCB3, CTNNB1, MEF2A, MEF2C, MEF2D, MEF2B

Caption: MEF2 proteins act as effectors of many signaling pathways. In this figure, we show some representative pathways. 1) Wnt protein binds frizzled receptors to activate its downstream reactions. A stablized β-catenin is then translocated into the nucleus where it binds with MEF2 transcription factors. MEF2A can directly regulate microRNAs (miR-410 and miR-433) and thus inhibit the Wnt signaling pathway. 2) MAPK signaling (ERK and p38 MAPK) can be stimulated by external factors. The ERK signaling increases expression of its direct downstream targets, MEF2B, C and D. MEF2A and MEF2C can be activated by p38 MAPK. miR-140 is a suppressor of p38 MAPK signaling and its overexpression can decrease MEF2C expression in a p38MAPK-dependent pathway. 3) The expression of MEF2C can be enhanced by the activation of CaMK in Ca2+ signaling pathway.
Paper: MEF2 signaling and human diseases. Xiao Chen, et al. Oncotarget. 2017 Dec 19;8(67):112152-112165. PMC5762387, F5
Pathway figure: MEF2 signaling and human diseases
